MAMSTR: pathway-derived functional interactions
Reactome functional interaction network. Organism: Homo sapiens.

- MAMSTR is acted on by [expression control] E2F1, E2F6, EGR1, MAX, SIX5.